OptFlux repository model iIN800: Glycolysis / Gluconeogenesis
Organism: Saccharomyces cerevisiae S288C
37 reactions and 23 genes.

1. Pyruvate dehydrogenase E1 component subunit alpha, mitochondrial, EC 1.2.4.1
   lipoamide_C8H15NOS2 + pyruvate_C3H4O3 -> CO2_CO2 + S-acetyldihydrolipoamide_C10H19NO2S2  (mitochondria)
   Genes: PDA1 [YER178W]

2. Dihydrolipoyllysine-residue acetyltransferase component of pyruvate dehydrogenase complex, mitochondrial, EC 2.3.1.12
   S-acetyldihydrolipoamide_C10H19NO2S2 + coenzyme A_C21H36N7O16P3S -> dihydrolipoamide_C8H17NOS2 + acetyl-CoA_C23H38N7O17P3S  (mitochondria)
   Genes: LAT1 [YNL071W]

3. Phosphoglycerate kinase, EC 2.7.2.3
   ADP_C10H15N5O10P2 + 3-phospho-D-glyceroyl phosphate_C3H8O10P2 <-> 3-phospho-D-glycerate_C3H7O7P + ATP_C10H16N5O13P3  (cytosol)
   Genes: PGK1 [YCR012W]

4. Phosphoglycerate mutase 3, EC 5.4.2.1
   3-phospho-D-glycerate_C3H7O7P <-> 2-phospho-D-glycerate_C3H7O7P  (cytosol)
   Genes: GPM3 [YOL056W]

5. Enolase-related protein 1/2, EC 4.2.1.11
   2-phospho-D-glycerate_C3H7O7P <-> phosphoenolpyruvate_C3H5O6P  (cytosol)
   Genes: ERR1 [YOR393W]

6. Enolase-related protein 1/2, EC 4.2.1.11
   2-phospho-D-glycerate_C3H7O7P <-> phosphoenolpyruvate_C3H5O6P  (cytosol)
   Genes: ERR1 [YOR393W]

7. Enolase 1, EC 4.2.1.11
   2-phospho-D-glycerate_C3H7O7P <-> phosphoenolpyruvate_C3H5O6P  (cytosol)
   Genes: ENO1 [YGR254W]

8. Enolase 2, EC 4.2.1.11
   2-phospho-D-glycerate_C3H7O7P <-> phosphoenolpyruvate_C3H5O6P  (cytosol)
   Genes: ENO2 [YHR174W]

9. Enolase-related protein 1/2, EC 4.2.1.11
   2-phospho-D-glycerate_C3H7O7P <-> phosphoenolpyruvate_C3H5O6P  (cytosol)
   Genes: ERR2 [YPL281C]

10. Pyruvate kinase 2, EC 2.7.1.40
   phosphoenolpyruvate_C3H5O6P + ADP_C10H15N5O10P2 -> ATP_C10H16N5O13P3 + pyruvate_C3H4O3  (cytosol)
   Genes: PYK2 [YOR347C]

11. Hexokinase-1, EC 2.7.1.1
   D-fructose_C6H12O6 + ATP_C10H16N5O13P3 -> beta-D-fructofuranose 6-phosphate_C6H13O9P + ADP_C10H15N5O10P2  (cytosol)
   Genes: HXK1 [YFR053C]

12. Pyruvate kinase 1, EC 2.7.1.40
   phosphoenolpyruvate_C3H5O6P + ADP_C10H15N5O10P2 -> ATP_C10H16N5O13P3 + pyruvate_C3H4O3  (cytosol)
   Genes: CDC19 [YAL038W]

13. Hexokinase-1, EC 2.7.1.1
   beta-D-glucose_C6H12O6 + ATP_C10H16N5O13P3 -> ADP_C10H15N5O10P2 + alpha-D-glucose 6-phosphate_C6H13O9P  (cytosol)
   Genes: HXK1 [YFR053C]

14. Glucose-6-phosphate isomerase, EC 5.3.1.9
   alpha-D-glucose 6-phosphate_C6H13O9P <-> beta-D-fructofuranose 6-phosphate_C6H13O9P  (cytosol)
   Genes: PGI1 [YBR196C]

15. Phosphofructokinase 2, EC 2.7.1.11
   beta-D-fructofuranose 6-phosphate_C6H13O9P + ATP_C10H16N5O13P3 -> ADP_C10H15N5O10P2 + beta-D-fructofuranose 1,6-bisphosphate_C6H14O12P2  (cytosol)
   Genes: PFK2 [YMR205C]

16. Fructose-bisphosphate aldolase, EC 4.1.2.13
   beta-D-fructofuranose 1,6-bisphosphate_C6H14O12P2 <-> D-glyceraldehyde 3-phosphate_C3H7O6P + glycerone phosphate_C3H7O6P  (cytosol)
   Genes: FBA1 [YKL060C]

17. Glyceraldehyde-3-phosphate dehydrogenase 1, EC 1.2.1.12
   D-glyceraldehyde 3-phosphate_C3H7O6P + NAD(+)_C21H27N7O14P2 + phosphate_H3O4P <-> NADH_C21H29N7O14P2 + 3-phospho-D-glyceroyl phosphate_C3H8O10P2  (cytosol)
   Genes: TDH1 [YJL052W]

18. Glyceraldehyde-3-phosphate dehydrogenase 2, EC 1.2.1.12
   D-glyceraldehyde 3-phosphate_C3H7O6P + NAD(+)_C21H27N7O14P2 + phosphate_H3O4P <-> NADH_C21H29N7O14P2 + 3-phospho-D-glyceroyl phosphate_C3H8O10P2  (cytosol)
   Genes: TDH2 [YJR009C]

19. Glyceraldehyde-3-phosphate dehydrogenase 3, EC 1.2.1.12
   D-glyceraldehyde 3-phosphate_C3H7O6P + NAD(+)_C21H27N7O14P2 + phosphate_H3O4P <-> NADH_C21H29N7O14P2 + 3-phospho-D-glyceroyl phosphate_C3H8O10P2  (cytosol)
   Genes: TDH3 [YGR192C]

20. Phosphoglycerate mutase 1, EC 5.4.2.1
   3-phospho-D-glyceroyl phosphate_C3H8O10P2 <-> 2,3-bisphospho-D-glycerate_C3H8O10P2  (cytosol)
   Genes: GPM1 [YKL152C]

21. Triosephosphate isomerase, EC 5.3.1.1
   glycerone phosphate_C3H7O6P <-> D-glyceraldehyde 3-phosphate_C3H7O6P  (cytosol)
   Genes: TPI1 [YDR050C]

22. Glucose-6-phosphate isomerase, EC 5.3.1.9
   beta-D-glucose 6-phosphate_C6H13O9P <-> beta-D-fructofuranose 6-phosphate_C6H13O9P  (cytosol)
   Genes: PGI1 [YBR196C]

23. Phosphofructokinase 1, EC 2.7.1.11
   beta-D-fructofuranose 6-phosphate_C6H13O9P + ATP_C10H16N5O13P3 -> ADP_C10H15N5O10P2 + beta-D-fructofuranose 1,6-bisphosphate_C6H14O12P2  (cytosol)
   Genes: PFK1 [YGR240C]

24. Glucose-6-phosphate isomerase, EC 5.3.1.9
   alpha-D-glucose 6-phosphate_C6H13O9P <-> beta-D-glucose 6-phosphate_C6H13O9P  (cytosol)
   Genes: PGI1 [YBR196C]

25. Hexokinase-1, EC 2.7.1.1
   ATP_C10H16N5O13P3 + alpha-D-glucose_C6H12O6 -> ADP_C10H15N5O10P2 + alpha-D-glucose 6-phosphate_C6H13O9P  (cytosol)
   Genes: HXK1 [YFR053C]

26. Hexokinase-1, EC 2.7.1.1
   ATP_C10H16N5O13P3 + alpha-D-mannose_C6H12O6 -> ADP_C10H15N5O10P2 + D-mannose 6-phosphate_C6H13O9P  (cytosol)
   Genes: HXK1 [YFR053C]

27. Hexokinase-2, EC 2.7.1.1
   D-fructose_C6H12O6 + ATP_C10H16N5O13P3 -> beta-D-fructofuranose 6-phosphate_C6H13O9P + ADP_C10H15N5O10P2  (cytosol)
   Genes: HXK2 [YGL253W]

28. Hexokinase-2, EC 2.7.1.1
   ATP_C10H16N5O13P3 + alpha-D-mannose_C6H12O6 -> ADP_C10H15N5O10P2 + D-mannose 6-phosphate_C6H13O9P  (cytosol)
   Genes: HXK2 [YGL253W]

29. Hexokinase-2, EC 2.7.1.1
   ATP_C10H16N5O13P3 + alpha-D-glucose_C6H12O6 -> ADP_C10H15N5O10P2 + alpha-D-glucose 6-phosphate_C6H13O9P  (cytosol)
   Genes: HXK2 [YGL253W]

30. Hexokinase-2, EC 2.7.1.1
   beta-D-glucose_C6H12O6 + ATP_C10H16N5O13P3 -> ADP_C10H15N5O10P2 + alpha-D-glucose 6-phosphate_C6H13O9P  (cytosol)
   Genes: HXK2 [YGL253W]

31. Glucokinase GLK1, EC 2.7.1.2
   beta-D-glucose_C6H12O6 + ATP_C10H16N5O13P3 -> ADP_C10H15N5O10P2 + beta-D-glucose 6-phosphate_C6H13O9P  (cytosol)
   Genes: GLK1 [YCL040W]

32. Glucokinase GLK1, EC 2.7.1.2
   ATP_C10H16N5O13P3 + alpha-D-glucose_C6H12O6 -> ADP_C10H15N5O10P2 + alpha-D-glucose 6-phosphate_C6H13O9P  (cytosol)
   Genes: GLK1 [YCL040W]

33. Glucokinase GLK1, EC 2.7.1.2
   ATP_C10H16N5O13P3 + alpha-D-mannose_C6H12O6 -> ADP_C10H15N5O10P2 + D-mannose 6-phosphate_C6H13O9P  (cytosol)
   Genes: GLK1 [YCL040W]

34. Phosphofructokinase 1, EC 2.7.1.11
   ATP_C10H16N5O13P3 + sedoheptulose 7-phosphate_C7H15O10P -> ADP_C10H15N5O10P2 + sedoheptulose 1,7-bisphosphate_C7H16O13P2  (cytosol)
   Genes: PFK1 [YGR240C]

35. Phosphofructokinase 1, EC 2.7.1.11
   ATP_C10H16N5O13P3 + D-tagatofuranose 6-phosphate_C6H13O9P -> D-tagatofuranose 1,6-bisphosphate_C6H14O12P2 + ADP_C10H15N5O10P2  (cytosol)
   Genes: PFK1 [YGR240C]

36. Phosphoglycerate mutase 2, EC 5.4.2.1
   3-phospho-D-glycerate_C3H7O7P <-> 2-phospho-D-glycerate_C3H7O7P  (cytosol)
   Genes: GPM2 [YDL021W]

37. Phosphoglycerate mutase 1, EC 5.4.2.1
   3-phospho-D-glycerate_C3H7O7P <-> 2-phospho-D-glycerate_C3H7O7P  (cytosol)
   Genes: GPM1 [YKL152C]